EC 1.14.14.92: benzoate 4-monooxygenase

Other names: benzoate 4-hydroxylase; benzoate-para-hydroxylase; benzoate-p-hydroxylase; benzoic acid 4-hydroxylase; CYP53A1; p-hydroxybenzoate hydroxylase
Class: Oxidoreductases (EC 1.-.-.-) > Acting on paired donors, with incorporation or reduction of molecular oxygen. The oxygen incorporated need not be derived from O2 (EC 1.14.-.-) > With reduced flavin or flavoprotein as one donor, and incorporation of one atom of oxygen (EC 1.14.14.-)
Reaction catalysed:
- benzoate + reduced [NADPH--hemoprotein reductase] + O2 = 4-hydroxybenzoate + oxidized [NADPH--hemoprotein reductase] + H2O + H(+)
Rhea reactions: benzoate + reduced [NADPH--hemoprotein reductase] + O2 = 4-hydroxybenzoate + oxidized [NADPH--hemoprotein reductase] + H2O + H(+) (RHEA:18033)
Comments:
- A cytochrome P450 (heme-thiolate) protein found in Aspergillus fungi.
- Formerly EC 1.14.13.12.
Cofactors recorded on its proteins: heme (2)

Swiss-Prot proteins (2 in 2 organisms):
- Aspergillus niger: bphA (P17549)
- Aspergillus niger (strain ATCC MYA-4892 / CBS 513.88 / FGSC A1513): bphA (A2QTW5)
